# OSBPL6
Organism: Homo sapiens
Identifier: Q9BZF3
Protein name: Oxysterol-binding protein-related protein 6

Regulation collected from pathway and interaction resources:
1. ATM (Serine-protein kinase ATM) acts on OSBPL6 [SPIKE; PMID 17525332]
2. AR (Androgen receptor) regulates transcription of OSBPL6 [HTRIdb; PMID 20610535]
3. E2F4 (Transcription factor E2F4) regulates transcription of OSBPL6 [HTRIdb; PMID 17531812]
4. FOXP3 (Forkhead box protein P3) regulates transcription of OSBPL6 [HTRIdb; PMID 20554955]
5. hsa-miR-27b targets the mRNA of OSBPL6 [miRTarBase; PMID 26941018]
6. hsa-miR-33a-5p targets the mRNA of OSBPL6 [miRTarBase; PMID 26941018]
7. Binding partners, no direction known: VAPA [ELM, HINT; PMID 15212954, 17804640, 26496610, 33961781, 35271311]; VAPB [ELM, HINT; PMID 15212954, 17804640, 23736259, 33961781, 35271311]

Intercellular roles and location: intracellular, plasma membrane